LM infection in microglia
Dissociation of Innate Immune Responses in Microglia Infected with Listeria monocytogenes. Elisabet Frande-Cabanes, et al. Glia. 2014 Feb;62(2):233-246. PMC4068285, FIGURE 4

Hypothetical model of LM infection in microglia. Pathogenic LM seems to induce in microglia the dissociation of a transcriptional response dominated by innate immunity using three events regulated by the actA gene and partially by the hly gene: (i) the actA gene appears relevant for the induction of early innate responses compiled in three signaling pathways: TLR, TNF, and NF-κB. After bacteria bound to TLR2, induction of mitogen-activated kinase and PI3K seemed to occur with participation of CD14. Subsequent activation of the NF-κB might induce high levels of TNF-α (GOOD TNF-α production in the model) and MCP-1, and CXCL2 and CCL4 chemokines that recruited other monocytes (+ routes). (ii) The actA gene also repressed a degradation cluster belonging to late innate responses and characterized by lysosomal genes smpd1 and scarb2 (–routes). (iii) The hly gene seemed to repress the IFN-responsive gene cluster belonging to late innate responses involving high induction of repressor Socs3 (+ arrow) that blocked the IFN pathway and repressed Jak1, the kinase associated with IFN receptor (–routes). Therefore, production of type I IFNs (i.e., IFN-αβ‥ and NO was decreased (BAD IFN-αβ and NO production in the model) because activation of the iNOS genes appeared compromised. The hly gene seemed also important for inhibition of the pi3kcg gene that might avoid activation of the phagosomal oxidase (known as phox) and block H2O2 production. [Color figure can be viewed in the online issue, which is available at http://wileyonlinelibrary.com.]

Automatic matches of the figure's words to Homo sapiens gene names (unchecked): JAK1, SMPD1, SCARB2, STAT1, CD14, TLR2, CCL4, BAD
